Gene expression of smad7 by R-smad:smad4 ( TGF-beta_super_family_signaling_pathway(canonical) )

Organism: Homo sapiens
Source: INOH (Pathway Commons 12)

Evidence (PubMed): 11057902

Steps in order:

(1) Translocation
Smad7 (IGS_0000040) (RNA) [nucleus] → Smad7 (IGS_0000040) (RNA) [cytosol]
Evidence (PubMed): 11057902
Next: step 2

(2) Translation
Template: Smad7 (IGS_0000040) (RNA) [cytosol]
Product: Smad7 [extrinsic component of cytoplasmic side of plasma membrane]
Where:
  Smad7: any of SMAD7
Evidence (PubMed): 11057902

Participating genes (2): IGS_0000040, SMAD7